An enzyme

The enzyme described above: Transferred to 2.5.1.82 and 2.5.1.83
EC 2.5.1.33
Class: Transferases > Transferring alkyl or aryl groups, other than methyl groups > Transferring alkyl or aryl groups, other than methyl groups (only sub-subclass identified to date)

[Comment]
  Transferred entry: trans-pentaprenyltranstransferase. Now covered by EC 2.5.1.82 (hexaprenyl diphosphate synthase [geranylgeranyl-diphosphate specific]) and EC 2.5.1.83 (hexaprenyl-diphosphate synthase [(2E,6E)-farnesyl-diphosphate specific])

[History]
  EC 2.5.1.33 created 1984, deleted 2010
